One subsystem of Canto-Encalada2022-FBA of simultaneous degradation of ammonia and pollutants (BioModels BIOMD0000001061), a genome-scale metabolic model of Nitrosomonas europaea: 8 reactions and 8 genes.
The model assigns no subsystems; reactions are grouped by the KEGG pathway of their KEGG reaction, so a group may be only a fragment of its pathway.

reaction | equation | compartment | EC | gene rule | PMID
Aspartate kinase | L-Aspartate + ATP ⇌ 4-Phospho-L-aspartate + ADP | cytosol | 2.7.2.4 | ALW85_RS11130 | -
Aspartate-semialdehyde dehydrogenase | L-Aspartate 4-semialdehyde + NADP+ + Phosphate ⇌ 4-Phospho-L-aspartate + H+ + NADPH | cytosol | 1.2.1.11 | ALW85_RS03600 | -
Homoserine dehydrogenase (NADPH) | L-Homoserine + NADP+ ⇌ L-Aspartate 4-semialdehyde + H+ + NADPH | cytosol | 1.1.1.3 | ALW85_RS12350 | -
Succinyldiaminopimelate transaminase | 2-Oxoglutarate + N-Succinyl-LL-2,6-diaminoheptanedioate ⇌ L-Glutamate + N-Succinyl-2-L-amino-6-oxoheptanedioate | cytosol | 2.6.1.17 | ALW85_RS12850 | -
Succinyl-diaminopimelate desuccinylase | H2O + N-Succinyl-LL-2,6-diaminoheptanedioate → LL-2,6-Diaminoheptanedioate + Succinate | cytosol | 3.5.1.18 | ALW85_RS00590 | -
Diaminopimelate epimerase | LL-2,6-Diaminoheptanedioate ⇌ Meso-2,6-Diaminoheptanedioate | cytosol | 5.1.1.7 | ALW85_RS08415 | -
Diaminopimelate decarboxylase | Meso-2,6-Diaminoheptanedioate + H+ → CO2 + L-Lysine | cytosol | 4.1.1.20 | ALW85_RS10180 | -
Tetrahydrodipicolinate succinylase | H2O + 2,3,4,5-Tetrahydrodipicolinate + Succinyl-CoA → CoA + N-Succinyl-2-L-amino-6-oxoheptanedioate | cytosol | 2.3.1.117 | ALW85_RS12845 | -

Genes: ALW85_RS03600, ALW85_RS11130, ALW85_RS10180, ALW85_RS08415, ALW85_RS12350, ALW85_RS12850, ALW85_RS00590, ALW85_RS12845

Subsystem: Lysine biosynthesis